MNXR121133: alkylglycerophosphoethanolamine phosphodiesterase

Reaction: a 1-O-(alk-1-enyl)-sn-3-phosphoglycerol (MNXM164419) + choline (MNXM90) = a 1-(1-alkenyl)-sn-glycero-3-phosphocholine (MNXM730074) + H2O (WATER)
Not balanced or not checked.
Compounds:
- a 1-O-(alk-1-enyl)-sn-3-phosphoglycerol (MNXM164419; metacycM:1-Alkenyl-phosphoglycerol), C5H8O6P*, charge -2, SMILES [*]/C=C/OC[C@@H](O)COP(=O)([O-])[O-]
- choline (MNXM90; chebi:15354), C5H14NO, charge 1, SMILES C[N+](C)(C)CCO
- a 1-(1-alkenyl)-sn-glycero-3-phosphocholine (MNXM730074; metacycM:CPD-563), C10H21NO6P*, charge 0, SMILES [*]/C=C/OC[C@@H](O)COP(=O)([O-])OCC[N+](C)(C)C
- H2O (WATER; mnx:WATER), H2O, charge 0, SMILES [H]O[H]
EC numbers: 3.1.4.39 (alkylglycerophosphoethanolamine phosphodiesterase)

The same reaction in each source database:
- MetaCyc RXN-17741: a 1-(1-alkenyl)-sn-glycero-3-phosphocholine + H2O => a 1-O-(alk-1-enyl)-sn-3-phosphoglycerol + choline + H+
- ModelSEED rxn40531: H2O + 1-Alkenylglycerophosphocholine = H+ + Choline + 1-Alkenyl-phosphoglycerol
